Organism: Haloarcula marismortui (strain ATCC 43049 / DSM 3752 / JCM 8966 / VKM B-1809) (Halobacterium marismortui)

Member: tRNA-guanine(15) transglycosylase, gene tgtA (rrnAC3258), UniProt Q5UXP9, EC 2.4.2.48
  guanosine(15) in tRNA + 7-cyano-7-carbaguanine = 7-cyano-7-carbaguanosine(15) in tRNA + guanine [RHEA:43164]
  Cofactors: Zn(2+)
  Evidence for the pathway: by sequence model

Pathway: archaeosine-tRNA biosynthesis (trna modification) in Haloarcula marismortui (strain ATCC 43049 / DSM 3752 / JCM 8966 / VKM B-1809) (Halobacterium marismortui).
